Organism: Anaplasma phagocytophilum (strain HZ)

Sub-pathway: pyridoxine 5'-phosphate from D-erythrose 4-phosphate
Step 5 of 5: Pyridoxine 5'-phosphate synthase, gene pdxJ (APH_0790), UniProt Q2GJT4, EC 2.6.99.2
  3-amino-2-oxopropyl phosphate + 1-deoxy-D-xylulose 5-phosphate = pyridoxine 5'-phosphate + phosphate + 2 H2O + H(+) [RHEA:15265]
  Location: Cytoplasm
  Evidence for the pathway: by sequence model

Pathway: pyridoxine 5'-phosphate biosynthesis (cofactor biosynthesis) in Anaplasma phagocytophilum (strain HZ).
